1-methoxy-3-indolylmethylglucosinolate
Homo sapiens, Comparative Toxicogenomics Database, MeSH C064701

1-methoxy-3-indolylmethylglucosinolate metabolite results in increased mutagenesis of gene:
- HPRT1 (PMID 20846518)

Interactions in context:
- SULT1A1 protein results in increased susceptibility to 1-methoxy-3-indolylmethylglucosinolate metabolite (PMID 20846518)
